Orchestration of macrophage metabolism by NO
Nitric Oxide in Macrophage Immunometabolism: Hiding in Plain Sight. Erika M. Palmieri, et al. Metabolites. 2020 Nov;10(11):429. PMC7693038, Figure 4

Orchestration of macrophage metabolism by NO. Macrophage metabolism switches to a high glycolytic status upon pro-inflammatory stimulation with increase lactate production, which is independent on NO and NOS2. Accumulation of metabolites like succinate and itaconate is a hallmark of pro-inflammatory macrophages. Treatment of Bone Marrow Derived Macrophages (BMDMs) with cytokines that elicit low NO fluxes (es. IFNγ+IL-1β) or the beginning of a strong signal does not result in further metabolic characteristics. With IFNγ+TNFα or cytokine combination that produce medium NO concentrations or with time after a strong stimulation, macrophages undergo oxidative shortage most likely from an interrupted flux through PDH, underlined by decreased oxygen consumption rate (OCR)/extracellular acidification rates (ECAR), with responsive compensatory anaplerotic pathways for TCA supply, like glutaminolysis. The presence of high concentration of NO in LPS+IFNγ-stimulated macrophages results in further multiple metabolic rewirings. Entrance of carbon into TCA via PDH is halted and ACO2 is inhibited. Compensatory carboxylation and glutaminolysis are enhanced, leading to accumulation of citrate and limitation in itaconate. The lack of NADH and reduced substrates generated by the broken TCA cycle leads to inactive mitochondrial complexes and suppressed OXPHOS, with significant appreciable drops in OCR and full commitment to glycolysis. In turn, β -oxidation of fatty acids (FA) is strongly decreased, leading to esterification of intracellular FA with glycolytic-derived glycerol for the synthesis of triglycerides and neutral lipids. In absence of NO (a situation represented by Nos2−/− LPS+IFNγ -stimulated BMDMs), higher glycolysis is maintained, PDH and ACO2 are intact and mitochondrial ETC displays full function. In this scenario, production of itaconate is strongly increased. The arrows represent the general direction of the metabolic flow in the system with the specific contribution of glucose and glutamine. The red color for arrows/ metabolites represents higher flux of depicted pathway/ increase in metabolite levels upon respective condition, compared to macrophage resting state. PDH pyruvate dehydrogenase; ACO2 mitochondrial aconitase; IDH isocitrate dehydrogenase; β -ox, β -oxidation; α-KG, α-KG, alpha-ketoglutarate; Acetyl-CoA, Acetyl-coenzyme A.

Text mining of the figure suggests these Mus musculus genes: Aco2, Os, Nos2
